ATF1 (activating transcription factor 1)
Homo sapiens, PhosphoSitePlus regulatory sites

Protein type: Transcription factor
UniProt: P18846

Modified sites with a known effect (4):
- S36 phosphorylation: AQQVSSLsESEESQD | function: molecular association, regulation; phosphorylation | protein binding: CBP (disrupted) | note: primes for S47/S50/S51 phosphorylation | PMID 20730097
- S41 phosphorylation: SLSESEEsQDSSDSI | function: molecular association, regulation; phosphorylation | protein binding: CBP (disrupted) | note: primes for S47/S50/S51 phosphorylation | PMID 20730097
- S63 phosphorylation: GILARRPsYRKILKD | domain pKID | function: activity, induced; molecular association, regulation; protein conformation | process: transcription, induced; transcription, altered; cell growth, altered | protein binding: PIN1 (induced) | PMID 12414794; 18794154; 28032861; 9687510
- T184 phosphorylation: QTYQIRTtPSATSLP | function: protein stabilization; molecular association, regulation; enzymatic activity, induced | process: carcinogenesis, induced; cell motility, induced; cell growth, induced; transcription, induced | protein binding: PIN1 (induced) | other binding: DNA (induced) | PMID 28032861; 35397606
